RHEA:47260: progesterone + reduced [NADPH--hemoprotein reductase] + O2 = 16alpha-hydroxyprogesterone + oxidized [NADPH--hemoprotein reductase] + H2O + H(+)

Left side:
- progesterone: CHEBI:17026; formula C21H30O2, charge 0; SMILES CC(=O)[C@H]1CC[C@H]2[C@@H]3CCC4=CC(=O)CC[C@]4(C)[C@H]3CC[C@]12C
- reduced [NADPH--hemoprotein reductase]: GENERIC:11964; reactive part FMNH2 (CHEBI:57618)
- O2 [dioxygen]: CHEBI:15379; formula O2, charge 0; SMILES O=O
Right side:
- 16alpha-hydroxyprogesterone [16α-hydroxyprogesterone]: CHEBI:15826; formula C21H30O3, charge 0; SMILES CC(=O)[C@H]1[C@H](O)C[C@H]2[C@@H]3CCC4=CC(=O)CC[C@]4(C)[C@H]3CC[C@@]21C
- oxidized [NADPH--hemoprotein reductase]: GENERIC:11965; reactive part FMN (CHEBI:58210)
- H2O [water]: CHEBI:15377; formula H2O, charge 0; SMILES O
- H(+) [hydron]: CHEBI:15378; formula H, charge 1; SMILES [H+]
Reaction SMILES (left to right): [H][C@@]12CCC3=CC(=O)CC[C@]3(C)[C@@]1([H])CC[C@]1(C)[C@@H](C(C)=O)CC[C@@]21[H].CC1=C(C)C=C2C(=C1)NC1=C(NC(=O)NC1=O)N2C[C@H](O)[C@H](O)[C@H](O)COP(=O)([O-])[O-].O=O>>[H][C@@]12CCC3=CC(=O)CC[C@]3(C)[C@@]1([H])CC[C@]1(C)[C@@H](C(C)=O)[C@H](O)C[C@@]21[H].CC1=C(C)C=C2C(=C1)/N=C1/C(=O)[N-]C(=O)N=C1N2C[C@H](O)[C@H](O)[C@H](O)COP(=O)([O-])[O-].[H]O[H].[H+]
Status: approved, chemically balanced.

Enzymes curated in Swiss-Prot (4 proteins, 3 organisms):
- Homo sapiens (Human): CYP3A4, Cytochrome P450 3A4 (P08684; physiological direction left-to-right; experimental; PMID:2732228); CYP1B1, Cytochrome P450 1B1 (Q16678; physiological direction left-to-right; experimental; PMID:10426814)
- Mus musculus (Mouse): Cyp1b1, Cytochrome P450 1B1 (Q64429; physiological direction left-to-right; by similarity)
- Rattus norvegicus (Rat): Cyp1b1, Cytochrome P450 1B1 (Q64678; physiological direction left-to-right; by similarity)

Literature: PMID:1898086, PMID:10426814, PMID:9328296, PMID:2732228
